Organism: Mus musculus
Source: MouseCyc (gene list; steps from MetaCyc)

Steps:
1. adenosine + H2O + H+ => inosine + ammonium (EC 3.5.4.4)
2. inosine + phosphate <=> hypoxanthine + α-D-ribose-1-phosphate (EC 2.4.2.1)
3. xanthosine + phosphate <=> xanthine + α-D-ribose-1-phosphate (EC 2.4.2.1)
4. guanosine + phosphate <=> guanine + α-D-ribose-1-phosphate (EC 2.4.2.15, 2.4.2.1)
   follows step 2
5. adenosine + phosphate <=> adenine + α-D-ribose-1-phosphate (EC 2.4.2.1)
   follows step 2, 3
6. α-D-ribose-1-phosphate => D-ribose 5-phosphate (EC 5.4.2.7)
   follows step 4, 2, 3

Genes (6): Ada, Adad1, Adarb1, Adad2, Pnp, Pnp2

This is the pathway degradation of purine ribonucleosides

Identifier: PWY0-1296
Pathway class: Purine Nucleotide Degradation
Linked pathways: D-ribose 5-phosphate -> pentose phosphate pathway (non-oxidative branch) I
Expected taxonomic range: Archaea; Opisthokonta; Bacteria
